Ehd1 (MGI:MGI:1341878)
Organism: Mus musculus
Type: Gene Ontology causal activity model

Annotated activities:
- Ehd1 acts causally upstream of or within endosomal transport [direct assay: PMID 11389441]
- Ehd1 acts causally upstream of or within endocytosis [direct assay: PMID 15247266]
- Ehd1 has protein binding; input Ehd3 [physical interaction: PMID 12121420]
- Ehd1 has protein binding; input Ank2; occurs in heart [physical interaction: PMID 20489164]
- Ehd1 has protein binding; input Ehbp1 [physical interaction: PMID 15247266]
Other statements:
- Ehd1 (located in early endosome) [direct assay: PMID 11389441]
- Ehd1 (located in endocytic vesicle) [direct assay: PMID 12121420]
- Ehd1 (located in endosome) [direct assay: PMID 15247266]
- Ehd1 (located in perinuclear region of cytoplasm (part of cardiac muscle cell; part of heart)) [direct assay: PMID 20489164]
- Ehd1 (located in plasma membrane) [direct assay: PMID 15247266]